EC 1.1.3.17: choline oxidase (BRENDA) (part 1 of 4)
Synonyms: alkaliphilic choline oxidase, ANI01nite_22550, An_CodA, APChO-syn, CHO, choline oxidase, choline-oxygen 1-oxidoreductase, choline:oxygen 1-reductase, ChOx, ChOx protein, codA, COX
KEGG pathways: Glycine, serine and threonine metabolism
MetaCyc pathways: choline degradation II

Protein in Arthrobacter globiformis: studied in [Ikuta 1977, Yamada 1979, Ohta-Fukuyama 1980, Mori 1981, Pocard 1997, Sakamoto 1998, Sakamoto 2000, Rand 2003, Gadda 2003a, Shi 2006, Quaye 2009a, Singh 2008, Rungsrisuriyachai 2010, Gannavaram 2013]; B-0577 (NRRL B-11097) [Ohishi 1979]; codA (Q7X2H8) [Fan 2004, Quaye 2008, Gadda 2008, Finnegan 2008, Quaye 2009b, Finnegan 2010a, Quaye 2010, Finnegan 2010b, Salvi 2014, Smitherman 2015, Salvi 2016, Yu 2013a, Yu 2013b, Ortega 2016, Gadda 2017, Su 2017, Heath 2019, Su 2020, You 2019, Raldugina 2021]; strain ATCC 8010 [Gadda 2004, Ghanem 2005, Fan 2005a, Gadda 2006, Fan 2006, Ghanem 2006, Fan 2005b, Hoang 2007a]; commercial preparation [Gadda 2003b]; codA (Q7X2H8) (strain ATCC 8010) [Fan 2007, Rungsrisuriyachai 2008, Hoang 2007b, Orville 2009]; gene codA [Matsunaga 2012]
Reaction and mechanism in Arthrobacter globiformis: betaine aldehyde + O2 + H2O = betaine + H2O2 (His466 is a catalytic residue involved in the oxidation but not the reduction, reaction mechanism) [Ghanem 2005]; choline + O2 = betaine aldehyde + H2O2 (His466 is a catalytic residue involved in the oxidation but not the reduction, reaction mechanism) [Ghanem 2005]; choline + O2 = betaine aldehyde + H2O2 (sequential mechanism with oxygen reacting with the reduced enzyme before release of the betaine-aldede or glycine-betaine, kinetic step in the oxidation of choline to the ladehyde is partially rate-limiting) [Gadda 2003a]; choline + O2 = betaine aldehyde + H2O2 (mechanism, carbon-hydrogen bond cleavage of choline is nearly irreversible and fully rate-limiting at low pH) [Gadda 2003b]; choline + O2 = betaine aldehyde + H2O2 (choline hydroxyl proton is not in flight in the transition state for CH bond cleavage, steps of flavin reduction by choline and betaine aldehyde is rate rate limiting for the overall turnover) [Fan 2005a]; choline + O2 = betaine aldehyde + H2O2 (reaction mechanism via FAD, the enzyme catalyzes the four-electron-oxidation of choline to glycine betaine via the intermediate betaine aldehyde in two sequential FAD-dependent reaction steps, hydride transfer and oxygen radical mechanisms, overview) [Fan 2005a]; choline + O2 = betaine aldehyde + H2O2 (steady state kinetic mechanism, the enzyme catalyzes the four-electron-oxidation of choline to glycine betaine via the intermediate betaine aldehyde in two sequential FAD-dependent reaction steps, detailed reaction mechanism) [Gadda 2006]; betaine aldehyde + O2 + H2O = betaine + H2O2 (reaction mechanism, the enzyme catalyzes the four-electron-oxidation of choline to glycine betaine via the intermediate betaine aldehyde in two sequential FAD-dependent reaction steps) [Fan 2006]; choline + O2 = betaine aldehyde + H2O2 (reaction mechanism, the enzyme catalyzes the four-electron-oxidation of choline to glycine betaine via the intermediate betaine aldehyde in two sequential FAD-dependent reaction steps) [Fan 2006, Hoang 2007a]; choline + O2 = betaine aldehyde + H2O2 (reaction mechanism, the enzyme catalyzes the four-electron-oxidation of choline to glycine betaine via the intermediate betaine aldehyde in two sequential FAD-dependent reaction steps, His466 is a catalytic residue involved in flavin-binding) [Ghanem 2006]; choline + O2 = betaine aldehyde + H2O2 (reaction mechanism via FAD, the enzyme catalyzes the four-electron-oxidation of choline to glycine betaine via the intermediate betaine aldehyde in two sequential FAD-dependent reaction steps, the enzyme correlates reversible hydride transfer with environmentally enhanced tunneling, oxygen- and temperature-dependent kinetic isotope effects, overview) [Fan 2005b]
Reaction and mechanism in Arthrobacter globiformis: choline + 2 O2 + H2O = betaine + 2 H2O2 (two-step, four-electron oxidation (alcohol oxidation, aldehyd hydration, aldehyde oxidation)) [Gadda 2008]; choline + 2 O2 + H2O = betaine + 2 H2O2 (reaction mechanism of reductive and oxidative half-reactions, determination of a mechanism of flavin oxidation that directly results in the formation of oxidized flavin and hydrogen peroxide without stabilization of reaction intermediates, overview) [Gannavaram 2013]
Natural substrates and products in Arthrobacter globiformis: betaine aldehyde + O2 + H2O -> betaine + H2O2 [Ikuta 1977, Ohishi 1979, Yamada 1979, Ohta-Fukuyama 1980, Salvi 2016, Yu 2013b]; choline + O2 -> betaine aldehyde + H2O2 [Ikuta 1977, Ohishi 1979, Yamada 1979, Ohta-Fukuyama 1980, Mori 1981, Pocard 1997, Sakamoto 1998, Sakamoto 2000, Ghanem 2005, Gadda 2006, Ghanem 2006, Fan 2007, Quaye 2008, Rungsrisuriyachai 2008, Hoang 2007b, Salvi 2014, Smitherman 2015, Salvi 2016, Yu 2013a, Yu 2013b, Ortega 2016]; choline + O2 -> betaine aldehyde + H2O2 (FAD-linked reaction) [Fan 2005a, Fan 2005b, Hoang 2007a]; FADH2 + O2 -> FAD + H2O2 [Fan 2005a, Gadda 2006, Fan 2006, Ghanem 2006, Fan 2005b, Hoang 2007a]; choline + O2 -> betaine aldehyde + H2O2 (the enzyme catalyzes the four-electron-oxidation of choline to glycine betaine via the intermediate betaine aldehyde in two sequential FAD-dependent reaction steps, overview) [Fan 2006]; choline + 2 O2 + H2O2 -> betaine + 2 H2O2 [Quaye 2010, Finnegan 2010b]; choline + 2 O2 + H2O -> betaine + 2 H2O2 [Rungsrisuriyachai 2010, Gannavaram 2013]; betaine aldehyde + O2 + H2O -> glycine betaine + H2O2 [Salvi 2014, Smitherman 2015, Yu 2013a, Ortega 2016]
Substrates and products in Arthrobacter globiformis: betaine aldehyde + O2 + H2O -> betaine + H2O2 [Ikuta 1977, Fan 2004, Gadda 2004, Gadda 2003a, Fan 2005a, Gadda 2017]; choline + O2 -> betaine aldehyde + H2O2 [Ikuta 1977, Fan 2004, Gadda 2004, Gadda 2003a, Fan 2005a, Fan 2006, Quaye 2009a, Gadda 2008, Finnegan 2008, Quaye 2009b]; diethanolamine + O2 -> (not stated) [Ikuta 1977]; N,N-dimethylaminoethanol + O2 -> (dimethylamino)acetaldehyde + H2O2 [Ikuta 1977, Yamada 1979]; triethanolamine + O2 -> (not stated) [Ikuta 1977]; triethanolamine + O2 -> ? [Yamada 1979, Heath 2019]; 3,3-dimethyl-butanol + O2 -> 3,3-dimethylbutanal + H2O2 [Gadda 2004]; N,N-dimethylethanolamine + O2 -> N,N-dimethylethanalamine + H2O2 [Gadda 2004]; N-methylethanolamine + O2 -> N-methylethanalamine + H2O2 [Gadda 2004]; 3,3-dimethylbutan-1-ol + O2 -> ? (10fold lower activity compared to choline) [Gadda 2006, Fan 2006]; choline + O2 -> betaine aldehyde + H2O2 (analysis of asynchronous hydride transfer mechanism for choline oxidation) [Fan 2007]; choline + O2 -> betaine aldehyde + H2O2 (spatial location of the negative charge on residue 312 important for oxidation of alcohol substrate) [Quaye 2008]; choline + O2 -> betaine aldehyde + H2O2 (choline shown to be a slow substrate for H351A variant, His351 residue important for substrate binding and hydride transfer reaction) [Rungsrisuriyachai 2008]; choline + O2 -> betaine aldehyde + H2O2 (localized structural changes trap choline oxidase in a nonfunctional folded conformation, reversible loss of ability to catalyze the oxidation of choline) [Hoang 2007b]; choline + O2 <=> betaine aldehyde + H2O2 [Finnegan 2010a]; 3-hydroxypropyl-trimethylamine + 2 O2 + H2O2 -> ? [Quaye 2010]; choline + 2 O2 + H2O2 -> betaine + 2 H2O2 (choline oxidase catalyzes the flavin-mediated, two-step oxidation of choline to glycine betaine with formation of betaine aldehyde as intermediate. Both the oxidation of the alcohol substrate and the aldehyde intermediate require molecular oxygen to accept electrons from the reduced flavin. The reaction of hydride transfer of choline oxidation is rate limiting for the overall turnover of the wild-type and the Glu312Asp enzymes with choline as substrate) [Quaye 2010]; betaine aldehyde + O2 + H2O -> betaine + H2O2 (half-reaction) [Rungsrisuriyachai 2010]; choline + O2 -> betaine aldehyde + H2O2 (half-reaction) [Rungsrisuriyachai 2010]; flavoprotein choline oxidase catalyzes the oxidation of choline to glycine betaine with transient formation of an aldehyde intermediate and molecular oxygen as final electron acceptor [Rungsrisuriyachai 2010]
Substrates and products in Arthrobacter globiformis: 3,3-dimethylbutan-1-ol + 2 O2 + H2O2 -> ? [Finnegan 2010b]; choline + 2 O2 + H2O2 -> betaine + 2 H2O2 (two-step oxidation of choline with formation of betaine aldehyde as intermediate, the overall reaction consists of oxidative and reductive half-reactions) [Finnegan 2010b]; choline + O2 + H2O -> betaine + 2 H2O2 [Heath 2019]; poor substrate for wild-type, but substrate for mutants is 1-hexanol, reaction of EC 1.1.3.13 [Heath 2019]
Cofactors in Arthrobacter globiformis: FAD (one moiety per enzyme monomer, covalently bound) [Fan 2004]; FAD 8alpha substituted flavin covalently linked to N1 of H87 [Rand 2003]; FAD (covalently bound to the enzyme, spectral analysis of denatured wild-type and mutant enzymes, overview) [Ghanem 2005]; FAD [Gadda 2003b, Orville 2009, Quaye 2009b, Finnegan 2010a, Quaye 2010, Rungsrisuriyachai 2010, Gannavaram 2013, Salvi 2014, Smitherman 2015, Salvi 2016, Ortega 2016]; FAD (dependent on) [Fan 2005a, Fan 2005b]; FAD (dependent on, covalently bound to the enzyme) [Gadda 2006, Hoang 2007a]; FAD (covalently bound to the enzyme, complete reduction of the enzyme-bound flavin is observed in a stopped-flow spectrophotometer upon anaerobic mixing with betaine aldehyde or choline at pH 8.0, with similar kred values) [Fan 2006]; FAD (dependent on, covalently bound to the enzyme, involving His466, in an 1:1 stoichiometry, spectrometrical analysis, effects of pH, mutant enzyme H466D shows a 0.29:1 stoichiometry, overview, comparison of midpoint reduction-oxidation potentials of the enzyme-FAD form with mutants H466D and H466A) [Ghanem 2006]; FAD (covalent binding of FAD to purified proteins ascertained, rates of flavin reduction determined in wild-type and mutant variants) [Quaye 2008]; FAD (His351 stabilizes transition state for hydride transfer reaction to flavin, is not involved in the activation of the reduced flavin for reaction with oxygen) [Rungsrisuriyachai 2008]; FAD (groups responsible for the change in the protein conformation are not likely to be in the enzyme active site, direct effect on the microenvironment of the enzyme-bound flavin and activity of the enzyme) [Hoang 2007b]; FAD (covalently bound in both mutants (V464A and V464T)) [Finnegan 2008]; FAD (required for catalysis, covalently bound to the Nepsilon2 atom of His99 of the wild-type enzyme) [Finnegan 2010b]; FMN (the enzyme-bound flavin shows a progressive shift of the fluorescence excitation maximum (lambdaex) from 468 to 399 nm with increasing pH value between pH 6.0 and 10.0, consistent with a metastable photoinduced protein-flavin adduct. In contrast, the maximal lambdaem is independent of pH, with values of about 526 nm) [Su 2020]
Inhibitors (-) in Arthrobacter globiformis: (2-amino-ethyl)trimethylammonim chloride [Gadda 2004]; allyltrimethylammonium chloride [Gadda 2004]; diethylmethylamine [Gadda 2004]; Dimethylamine [Gadda 2004]; dimethylethylamine [Gadda 2004]; ethylamine [Gadda 2004]; glycine betaine [Gadda 2004]; methylamine [Gadda 2004]; methylethylamine [Gadda 2004]; N,N-dimethylglycine [Gadda 2004]; N-methylglycine [Gadda 2004]; tetramethylamine [Gadda 2004]; trimethylamine [Gadda 2004]; trimethylethylammonium chloride [Gadda 2004]; glycine betaine (binds to the active site, different binding of wild-type and mutant enzymes, overview) [Ghanem 2005]; 3,3-dimethylbutyraldehyde (product analogue inhibition, 74-90% reduced flavin reduction dependent on pH) [Fan 2006]; low pH induces a localized and reversible conformational change that is associated with the complete and reversible loss of catalytic activity [Hoang 2007a]; glycine betaine (pH dependence of the kcat and kcat/Km values for glycine betaine inhibition shown, inhibition of H351A enzyme maximal at low pH and reduced with increasing pH) [Rungsrisuriyachai 2008]
Ki in Arthrobacter globiformis: 2.4 mM for trimethylamine (pH 8.0, 25°C) [Gadda 2004]; 5 mM for diethylmethylamine (pH 8.0, 25°C) [Gadda 2004]; 6 mM for Dimethylamine (pH 8.0, 25°C) [Gadda 2004]; 8 mM for methylethylamine (pH 8.0, 25°C) [Gadda 2004]; 9 mM for dimethylethylamine (pH 8.0, 25°C) [Gadda 2004]; 9 mM for (2-amino-ethyl)trimethylammonim chloride (pH 8.0, 25°C) [Gadda 2004]; 11 mM for ethylamine (pH 8.0, 25°C) [Gadda 2004]; 11 mM for tetramethylamine (pH 8.0, 25°C) [Gadda 2004]; 13 mM for trimethylethylammonium chloride (pH 8.0, 25°C) [Gadda 2004]; 15 mM for glycine betaine (pH 8.0, 25°C) [Gadda 2004]; 15 mM for allyltrimethylammonium chloride (pH 8.0, 25°C) [Gadda 2004]; 26 mM for methylamine (pH 8.0, 25°C) [Gadda 2004]; 57 mM for N,N-dimethylglycine (pH 8.0, 25°C) [Gadda 2004]; 405 mM for N-methylglycine (pH 8.0, 25°C) [Gadda 2004]; inhibition kinetics [Ghanem 2005]
KM in Arthrobacter globiformis: 0.6 mM for choline (pH 7.0, 25°C) [Fan 2004]; 2.3 mM for betaine-aldehyde (pH 7.0, 25°C) [Fan 2004]; 0.32 mM for N,N-dimethylethanolamine (pH 8.0, 25°C) [Gadda 2004]; 0.43 mM for choline (pH 8.0, 25°C) [Gadda 2004]; 0.52 mM for N-Methylethanolamine (pH 8.0, 25°C) [Gadda 2004]; 1.01 mM for 3,3-dimethyl-1-butanol (pH 8.0, 25°C) [Gadda 2004]; steady-state kinetics of wild-type and mutant enzymes at different pH and in presence or absence of imidazole, kinetic isotope effects [Ghanem 2005]; 1.7 mM for choline (pH 7.0, 25°C, wild type) [Ghanem 2005]; 21 mM for O2 (pH 7.0, 25°C, mutant H466A) [Ghanem 2005]; 29 mM for choline (pH 7.0, 25°C mutant H466A) [Ghanem 2005]; 703 mM for O2 (pH 7.0, 25°C, wild type) [Ghanem 2005]; 0.55 mM for choline (19°C, pH 7.0) [Gadda 2003a]; 2.35 mM for betaine-aldehyde (19°C, pH 7.0) [Gadda 2003a]; stopped-flow kinetics [Fan 2005a]; 0.25 mM for choline (pH 10, 25°C) [Fan 2005a]; 0.69 mM for O2 (pH 10, 25°C, cosubstrate choline) [Fan 2005a]; 2.54 mM for O2 (pH 10, 25°C, cosubstrate betaine aldehyde) [Fan 2005a]; kinetics and thermodynamics, steady state kinetic mechanism [Gadda 2006]; kinetics, recombinant enzyme, NMR-determination of hydration ratio of betaine aldehyde, overview [Fan 2006]; kinetics and redox potentiometric analysis of liganded and unliganded wild-type and mutant enzymes, comparison of spectral parameters of wild-type and mutant enzymes, overview [Ghanem 2006]; kinetics, recombinant enzyme, overview [Fan 2005b]; steady-state kinetics and thermodynamics, effect of pH on the hysteretic behavior of the enzyme at 25°C, kinetic parameters of enzyme stored at pH 6.0 and -20°C, overview [Hoang 2007a]; 0.5 mM for choline (pH 7.0, 25°C, recombinant enzyme stored at pH 6.0, 0°C) [Hoang 2007a]; 0.6 mM for choline (pH 7.0, 25°C, recombinant enzyme stored at pH 8.0, at -20°C or 0°C) [Hoang 2007a]; 0.7 mM for choline (pH 7.0, 25°C, recombinant enzyme stored at pH 6.0, -20°C) [Hoang 2007a]; 0.5 mM for choline (previously stored at pH 6 and 0°C, measured at pH 7 and 25°C) [Hoang 2007b]; 0.6 mM for choline (previously stored at pH 8 and -20°C, measured at pH 7 and 25°C) [Hoang 2007b]; 0.6 mM for choline (previously stored at pH 8 and 0°C, measured at pH 7 and 25°C) [Hoang 2007b]; 0.7 mM for choline (previously stored at pH 6 and -20°C, measured at pH 7 and 25°C) [Hoang 2007b]; analysis of steady-state kinetic mechanism, activation of alcohol substrate, hydride ion transfer [Gadda 2008]; analysis of substrate kinetic isotope effects [Quaye 2009b]
KM in Arthrobacter globiformis: 1.3 mM for choline (substrate choline, pH 7, 25°C) [Quaye 2009b]; 0.25 mM for choline (wild type enzyme, in 50 mM sodium diphosphate, pH 10.0, at 25°C) [Finnegan 2010a]; 0.26 mM for choline (mutant enzyme S101A, in 50 mM sodium diphosphate, pH 10.0, at 25°C) [Finnegan 2010a]; stopped-flow and steady-state kinetics, and sequential steady-state kinetic mechanism, overview [Quaye 2010]; steady-state kinetics, isotopic effects, detailed overview [Rungsrisuriyachai 2010]; 0.055 mM for O2 (pH 10.0, 25°C, mutant N510A) [Rungsrisuriyachai 2010]; 0.48 mM for choline (pH 10.0, 25°C, mutant N510H) [Rungsrisuriyachai 2010]; 0.535 mM for O2 (pH 10.0, 25°C, mutant N510H) [Rungsrisuriyachai 2010]; 0.6 mM for choline (pH 7.0, 25°C, wild-type enzyme) [Rungsrisuriyachai 2010]; 1.7 mM for choline (pH 10.0, 25°C, mutant N510A) [Rungsrisuriyachai 2010]; 60 mM for choline (pH 7.0, 25°C, mutant N510H) [Rungsrisuriyachai 2010]; 155 mM for choline (pH 7.0, 25°C, mutant N510A) [Rungsrisuriyachai 2010]; 213 mM for choline (pH 7.0, 25°C, mutant N510L) [Rungsrisuriyachai 2010]; minimal kinetic mechanism for reductive half-reaction of the V464A and V464T mutant enzymes, oxidative half-reactions' steady-state kinetic mechanisms, overview [Finnegan 2010b]; stopped-flow kinetics of oxidative half-reaction, deuterium kinetic isotope effects in steady-state kinetics, e.g.. second-order rate constants, overview [Gannavaram 2013]; 0.6 mM for O2 (wild type enzyme, in 50 mM potassium phosphate (pH 7.0), at 25°C) [Smitherman 2015]; 67 mM for O2 (mutant enzyme H351Q, in 50 mM potassium phosphate (pH 7.0), at 25°C) [Smitherman 2015]; 0.4 mM for choline (wild type enzyme, at pH 7.0 and 25°C) [Salvi 2016]; 0.8 mM for choline (mutant enzyme M62A, at pH 7.0 and 25°C) [Salvi 2016]; 9 mM for choline (mutant enzyme M62A/F357A, at pH 7.0 and 25°C) [Salvi 2016]; 12 mM for choline (mutant enzyme F357A, at pH 7.0 and 25°C) [Salvi 2016]; 0.61 mM for choline (wild-type, 30°C, pH 8) [Heath 2019]; 1.8 mM for choline (mutant S101A/V355T/F357R/M359R, 30°C, pH 8) [Heath 2019]; 2.01 mM for choline (mutant M359R, 30°C, pH 8) [Heath 2019]; 3.3 mM for choline (mutant S101A, 30°C, pH 8) [Heath 2019]; 3.4 mM for choline (mutant S101A/V355T/F357R, 30°C, pH 8) [Heath 2019]; 4.7 mM for choline (mutant S101A/D250G/F253R/V355T/F357R/M359R, 30°C, pH 8) [Heath 2019]; 5.8 mM for choline (mutant V355T/F357R, 30°C, pH 8) [Heath 2019]
kcat in Arthrobacter globiformis: 11.6 s-1 for betaine-aldehyde (pH 7.0, 25°C) [Fan 2004]; 13.4 s-1 for choline (pH 7.0, 25°C) [Fan 2004]; 0.37 s-1 for N-Methylethanolamine (pH 8.0, 25°C) [Gadda 2004]; 5.9 s-1 for N,N-dimethylethanolamine (pH 8.0, 25°C) [Gadda 2004]; 8 s-1 for 3,3-dimethyl-1-butanol (pH 8.0, 25°C) [Gadda 2004]; 86 s-1 for choline (pH 8.0, 25°C) [Gadda 2004]; 0.03 s-1 for choline (pH 5.5, 25°C, mutant H466A) [Ghanem 2005]; 0.03 s-1 for choline (pH 5.5, 25°C, recombinant mutant H466A) [Ghanem 2005]; 0.07 s-1 for choline (pH 6.0, 25°C, recombinant mutant H466A) [Ghanem 2005]; 0.21 s-1 for choline (pH 5.5, 25°C, mutant H466A, presence of imidazole) [Ghanem 2005]; 0.37 s-1 for choline (pH 7.0, 25°C, recombinant mutant H466A) [Ghanem 2005]; 0.52 s-1 for choline (pH 7.0, 25°C, mutant H466A, presence of imidazole) [Ghanem 2005]; 0.7 s-1 for choline (pH 10.0, 25°C, mutant H466A, presence of imidazole) [Ghanem 2005]; 0.72 s-1 for choline (pH 8.0, 25°C, recombinant mutant H466A) [Ghanem 2005]; 0.73 s-1 for choline (pH 10.0, 25°C, mutant H466A) [Ghanem 2005]; 0.73 s-1 for choline (pH 10.0, 25°C, recombinant mutant H466A) [Ghanem 2005]; 1.1 s-1 for choline (pH 7.0, 25°C, mutant H466A) [Ghanem 2005]; 61 s-1 for choline (pH 7.0, 25°C, wild type) [Ghanem 2005]; 1.71 s-1 for betaine-aldehyde (19°C, pH 7.0) [Gadda 2003a]; 2.24 s-1 for choline (19°C, pH 7.0) [Gadda 2003a]; 60 s-1 for choline (pH 10, 25°C) [Fan 2005a]; 133 s-1 for Betaine aldehyde (pH 10, 25°C) [Fan 2005a]; 4.4 s-1 for choline (pH 7.0, 25°C, recombinant enzyme stored at pH 6.0, -20°C) [Hoang 2007a]; 13.3 s-1 for choline (pH 7.0, 25°C, recombinant enzyme stored at pH 6.0, 0°C) [Hoang 2007a]; 14.9 s-1 for choline (pH 7.0, 25°C, recombinant enzyme stored at pH 8.0, -20°C) [Hoang 2007a]; 15.5 s-1 for choline (pH 7.0, 25°C, recombinant enzyme stored at pH 8.0, 0°C) [Hoang 2007a]; overall turnover of mutant variant about 60-fold decreased with choline compared to wild-type enzyme [Rungsrisuriyachai 2008]; 4.4 s-1 for choline (previously stored at pH 6 and -20°C, measured at pH 7 and 25°C) [Hoang 2007b]; 13.3 s-1 for choline (previously stored at pH 6 and 0°C, measured at pH 7 and 25°C) [Hoang 2007b]; 14.9 s-1 for choline (previously stored at pH 8 and 0°C, measured at pH 7 and 25°C) [Hoang 2007b]; 15.5 s-1 for choline (previously stored at pH 8 and -20°C, measured at pH 7 and 25°C) [Hoang 2007b]; 1.03 s-1 for choline (apparent, H99N mutant, substrate choline, pH 7, 25°C. Measuring the rate of oxygen consumption with a computer-interfaced Oxy-32 oxygen monitoring system) [Quaye 2009b]
kcat in Arthrobacter globiformis: 1.86 s-1 for choline (H99N mutant, substrate choline, pH 7, 25°C. Measuring the rate of oxygen consumption with a computer-interfaced Oxy-32 oxygen monitoring system) [Quaye 2009b]; 6.7 s-1 for choline (mutant enzyme S101A, in 50 mM sodium diphosphate, pH 10.0, at 25°C) [Finnegan 2010a]; 43 s-1 for Betaine aldehyde (mutant enzyme S101A, in 50 mM sodium diphosphate, pH 10.0, at 25°C) [Finnegan 2010a]; 60 s-1 for choline (wild type enzyme, in 50 mM sodium diphosphate, pH 10.0, at 25°C) [Finnegan 2010a]; 133 s-1 for Betaine aldehyde (wild type enzyme, in 50 mM sodium diphosphate, pH 10.0, at 25°C) [Finnegan 2010a]; 0.02 s-1 for choline (pH 7.0, 25°C, mutant N510L) [Rungsrisuriyachai 2010]; 0.06 s-1 for choline (pH 7.0, 25°C, mutant N510A) [Rungsrisuriyachai 2010]; 0.09 s-1 for O2 (pH 10.0, 25°C, mutant N510A) [Rungsrisuriyachai 2010]; 0.09 s-1 for choline (pH 10.0, 25°C, mutant N510A) [Rungsrisuriyachai 2010]; 0.51 s-1 for choline (pH 7.0, 25°C, mutant N510H) [Rungsrisuriyachai 2010]; 3.4 s-1 for O2 (pH 10.0, 25°C, mutant N510H) [Rungsrisuriyachai 2010]; 3.4 s-1 for choline (pH 10.0, 25°C, mutant N510H) [Rungsrisuriyachai 2010]; 13.4 s-1 for choline (pH 7.0, 25°C, wild-type enzyme) [Rungsrisuriyachai 2010]; 0.33 s-1 for O2 (mutant enzyme H351Q, in 50 mM potassium phosphate (pH 7.0), at 25°C) [Smitherman 2015]; 15 s-1 for O2 (wild type enzyme, in 50 mM potassium phosphate (pH 7.0), at 25°C) [Smitherman 2015]; 2.5 s-1 for choline (mutant enzyme F357A, at pH 7.0 and 25°C) [Salvi 2016]; 6.8 s-1 for choline (mutant enzyme M62A/F357A, at pH 7.0 and 25°C) [Salvi 2016]; 12.5 s-1 for choline (mutant enzyme M62A, at pH 7.0 and 25°C) [Salvi 2016]; 20 s-1 for choline (wild type enzyme, at pH 7.0 and 25°C) [Salvi 2016]; 0.02 s-1 for choline (mutant S101A/D250G/F253R/V355T/F357R/M359R, 30°C, pH 8) [Heath 2019]; 0.02 s-1 for choline (mutant S101A/V355T/F357R/M359R, 30°C, pH 8) [Heath 2019]; 0.17 s-1 for choline (mutant S101A/V355T/F357R, 30°C, pH 8) [Heath 2019]; 0.19 s-1 for choline (mutant V355T/F357R, 30°C, pH 8) [Heath 2019]; 4.52 s-1 for choline (mutant S101A, 30°C, pH 8) [Heath 2019]; 9.02 s-1 for choline (mutant M359R, 30°C, pH 8) [Heath 2019]; 14.5 s-1 for choline (wild-type, 30°C, pH 8) [Heath 2019]
kcat/KM in Arthrobacter globiformis: 25.6 mM-1 s-1 for choline (mutant enzyme S101A, in 50 mM sodium diphosphate, pH 10.0, at 25°C) [Finnegan 2010a]; 237 mM-1 s-1 for choline (wild type enzyme, in 50 mM sodium diphosphate, pH 10.0, at 25°C) [Finnegan 2010a]; 0.00009 mM-1 s-1 for choline (pH 7.0, 25°C, mutant N510L) [Rungsrisuriyachai 2010]; 0.0004 mM-1 s-1 for choline (pH 7.0, 25°C, mutant N510A) [Rungsrisuriyachai 2010]; 0.0085 mM-1 s-1 for choline (pH 7.0, 25°C, mutant N510H) [Rungsrisuriyachai 2010]; 0.055 mM-1 s-1 for choline (pH 10.0, 25°C, mutant N510A) [Rungsrisuriyachai 2010]; 1.7 mM-1 s-1 for O2 (pH 10.0, 25°C, mutant N510A) [Rungsrisuriyachai 2010]; 6.36 mM-1 s-1 for O2 (pH 10.0, 25°C, mutant N510H) [Rungsrisuriyachai 2010]; 7.1 mM-1 s-1 for choline (pH 10.0, 25°C, mutant N510H) [Rungsrisuriyachai 2010]; 22 mM-1 s-1 for choline (pH 7.0, 25°C, wild-type enzyme) [Rungsrisuriyachai 2010]; kcat/Koxygen values are independent of the pH between pH 5.0 and 10.0, average value is 1.7 mM [Finnegan 2010b]; 0.031 mM-1 s-1 for 3,3-dimethylbutan-1-ol (pH 8.0, 25°C, wild-type enzyme) [Finnegan 2010b]; 0.031 mM-1 s-1 for 3,3-dimethylbutan-1-ol (pH 8.0, 25°C, mutant V464A) [Finnegan 2010b]; 0.1 mM-1 s-1 for O2 (kcat/Kox, pH 10.0, 25°C, mutant V464A) [Finnegan 2010b]; 0.125 mM-1 s-1 for O2 (kcat/Kox, pH 10.0, 25°C, mutant V464T) [Finnegan 2010b]; 1.9 mM-1 s-1 for O2 (kcat/Kox, pH 10.0, 25°C, wild-type enzyme) [Finnegan 2010b]; 2 mM-1 s-1 for 3,3-dimethylbutan-1-ol (pH 8.0, 25°C, wild-type enzyme) [Finnegan 2010b]; 0.0049 mM-1 s-1 for O2 (mutant enzyme H351Q, in 50 mM potassium phosphate (pH 7.0), at 25°C) [Smitherman 2015]; 25 mM-1 s-1 for O2 (wild type enzyme, in 50 mM potassium phosphate (pH 7.0), at 25°C) [Smitherman 2015]; 0.21 mM-1 s-1 for choline (mutant enzyme F357A, at pH 7.0 and 25°C) [Salvi 2016]; 0.8 mM-1 s-1 for choline (mutant enzyme M62A/F357A, at pH 7.0 and 25°C) [Salvi 2016]; 16 mM-1 s-1 for choline (mutant enzyme M62A, at pH 7.0 and 25°C) [Salvi 2016]; 50 mM-1 s-1 for choline (wild type enzyme, at pH 7.0 and 25°C) [Salvi 2016]; 0.005 mM-1 s-1 for choline (mutant S101A/D250G/F253R/V355T/F357R/M359R, 30°C, pH 8) [Heath 2019]; 0.008 mM-1 s-1 for choline (mutant S101A/V355T/F357R/M359R, 30°C, pH 8) [Heath 2019]; 0.03 mM-1 s-1 for choline (mutant V355T/F357R, 30°C, pH 8) [Heath 2019]; 0.05 mM-1 s-1 for choline (mutant S101A/V355T/F357R, 30°C, pH 8) [Heath 2019]; 1.37 mM-1 s-1 for choline (mutant S101A, 30°C, pH 8) [Heath 2019]; 4.48 mM-1 s-1 for choline (mutant M359R, 30°C, pH 8) [Heath 2019]
kcat/KM in Arthrobacter globiformis: 23.8 mM-1 s-1 for choline (wild-type, 30°C, pH 8) [Heath 2019]

References:
[Ikuta 1977] Ikuta, S.; Imamura, S.; Misaki, H.; Horiuti, Y. Purification and characterization of choline oxidase from Arthrobacter globiformis (1977), J. Biochem., 82, 1741-1749.
[Ohishi 1979] Ohishi, N.; Yagi, K. Covalently bound flavin and prosthetic group of choline oxidase (1979), Biochem. Biophys. Res. Commun., 86, 1084-1088.
[Yamada 1979] Yamada, H.; Mori, N.; Tani, Y. Properties of choline oxidase of cylindrocarpon didymum M-1 (1979), Agric. Biol. Chem., 43, 2173-2177.
[Ohta-Fukuyama 1980] Ohta-Fukuyama, M.; Miyake, Y.; Emi, S.; Yamano, T. Identification and properties of the prosthetic group of choline oxidase from Alcaligenes sp. (1980), J. Biochem., 88, 197-203.
[Mori 1981] Mori, N.; Tani, Y.; Yamada, H.; Hayashi, R. Covalently bound flavin as prosthetic group of choline oxidase (1981), Agric. Biol. Chem., 45, 539-540.
[Pocard 1997] Pocard, J.A.; Vincent, N.; Boncompagni, E.; Tombras Smith, L.; Poggi, M.C.; Le Rudulier, D. Molecular characterization of the bet genes encoding glycine betaine synthesis in Sinorhizobium meliloti 102F34 (1997), Microbiology, 143, 1369-1379.
[Sakamoto 1998] Sakamoto, A.; Alia; Murata, N. Metabolic engineering of rice leading to biosynthesis of glycinebetaine and tolerance to salt and cold (1998), Plant Mol. Biol., 38, 1011-1019.
[Sakamoto 2000] Sakamoto, A.; Valverde, R.; Alia; Chen, T.H.H.; Murata, N. Transformation of Arabidopsis with the codA gene for choline oxidase enhances freezing tolerance of plants (2000), Plant J., 22, 449-453.
[Fan 2004] Fan, F.; Ghanem, M.; Gadda, G. Cloning, sequence analysis, and purification of choline oxidase from Arthrobacter globiformis: a bacterial enzyme involved in osmotic stress tolerance (2004), Arch. Biochem. Biophys., 421, 149-158.
[Gadda 2004] Gadda, G.; Powell, N.L.; Menon, P. The trimethylammonium headgroup of choline is a major determinant for substrate binding and specificity in choline oxidase (2004), Arch. Biochem. Biophys., 430, 264-273.
[Rand 2003] Rand, T.; Halkier, T.; Hansen, O.C. Structural characterization and mapping of the covalently linked FAD cofactor in choline oxidase from Arthrobacter globiformis (2003), Biochemistry, 42, 7188-7194.
[Ghanem 2005] Ghanem, M.; Gadda, G. On the catalytic role of the conserved active site residue His466 of choline oxidase (2005), Biochemistry, 44, 893-904.
[Gadda 2003a] Gadda, G. Kinetic mechanism of choline oxidase from Arthrobacter globiformis (2003), Biochim. Biophys. Acta, 1646, 112-118.
[Gadda 2003b] Gadda, G. pH and deuterium kinetic isotope effects studies on the oxidation of choline to betaine-aldehyde catalyzed by choline oxidase (2003), Biochim. Biophys. Acta, 1650, 4-9.
[Fan 2005a] Fan, F.; Gadda, G. On the catalytic mechanism of choline oxidase (2005), J. Am. Chem. Soc., 127, 2067-2074.
[Gadda 2006] Gadda, G.; Fan, F.; Hoang, J.V. On the contribution of the positively charged headgroup of choline to substrate binding and catalysis in the reaction catalyzed by choline oxidase (2006), Arch. Biochem. Biophys., 451, 182-187.
[Fan 2006] Fan, F.; Germann, M.W.; Gadda, G. Mechanistic studies of choline oxidase with betaine aldehyde and its isosteric analogue 3,3-dimethylbutyraldehyde (2006), Biochemistry, 45, 1979-1986.
[Ghanem 2006] Ghanem, M.; Gadda, G. Effects of reversing the protein positive charge in the proximity of the flavin N(1) locus of choline oxidase (2006), Biochemistry, 45, 3437-3447.
[Fan 2005b] Fan, F.; Gadda, G. Oxygen- and temperature-dependent kinetic isotope effects in choline oxidase: correlating reversible hydride transfer with environmentally enhanced tunneling (2005), J. Am. Chem. Soc., 127, 17954-17961.
[Hoang 2007a] Hoang, J.V.; Gadda, G. Trapping choline oxidase in a nonfunctional conformation by freezing at low pH (2007), Proteins, 66, 611-620.
[Shi 2006] Shi, H.; Yang, Y.; Huang, J.; Zhao, Z.; Xu, X.; Anzai, J.; Osa, T.; Chen, Q. Amperometric choline biosensors prepared by layer-by-layer deposition of choline oxidase on the Prussian blue-modified platinum electrode (2006), Talanta, 70, 852-858.
[Fan 2007] Fan, F.; Gadda, G. An internal equilibrium preorganizes the enzyme-substrate complex for hydride tunneling in choline oxidase (2007), Biochemistry, 46, 6402-6408.
[Quaye 2008] Quaye, O.; Lountos, G.T.; Fan, F.; Orville, A.M.; Gadda, G. Role of Glu312 in binding and positioning of the substrate for the hydride transfer reaction in choline oxidase (2008), Biochemistry, 47, 243-256.
[Rungsrisuriyachai 2008] Rungsrisuriyachai, K.; Gadda, G. On the role of histidine 351 in the reaction of alcohol oxidation catalyzed by choline oxidase (2008), Biochemistry, 47, 6762-6769.
[Hoang 2007b] Hoang, J.V.; Gadda, G. Trapping choline oxidase in a nonfunctional conformation by freezing at low pH (2007), Proteins Struct. Funct. Bioinform., 66, 611-620.
[Quaye 2009a] Quaye, O.; Gadda, G. Effect of a conservative mutation of an active site residue involved in substrate binding on the hydride tunneling reaction catalyzed by choline oxidase (2009), Arch. Biochem. Biophys., 489, 10-14.
[Gadda 2008] Gadda, G. Hydride transfer made easy in the reaction of alcohol oxidation catalyzed by flavin-dependent oxidases (2008), Biochemistry, 47, 13745-13753.
[Finnegan 2008] Finnegan, S.; Gadda, G. Substitution of an active site valine uncovers a kinetically slow equilibrium between competent and incompetent forms of choline oxidase (2008), Biochemistry, 47, 13850-13861.
[Orville 2009] Orville, A.M.; Lountos, G.T.; Finnegan, S.; Gadda, G.; Prabhakar, R. Crystallographic, spectroscopic, and computational analysis of a flavin C4a-oxygen adduct in choline oxidase (2009), Biochemistry, 48, 720-728.
[Singh 2008] Singh, A.K.; Singh, B.P.; Prasad, G.B.; Gaur, S.N.; Arora, N. Safety assessment of bacterial choline oxidase protein introduced in transgenic crops for tolerance against abiotic stress (2008), J. Agric. Food Chem., 56, 12099-12104.
[Quaye 2009b] Quaye, O.; Cowins, S.; Gadda, G. Contribution of flavin covalent linkage with histidine 99 to the reaction catalyzed by choline oxidase (2009), J. Biol. Chem., 284, 16990-16997.
[Finnegan 2010a] Finnegan, S.; Yuan, H.; Wang, Y.F.; Orville, A.M.; Weber, I.T.; Gadda, G. Structural and kinetic studies on the Ser101Ala variant of choline oxidase: catalysis by compromise (2010), Arch. Biochem. Biophys., 501, 207-213.
[Quaye 2010] Quaye, O.; Nguyen, T.; Gannavaram, S.; Pennati, A.; Gadda, G. Rescuing of the hydride transfer reaction in the Glu312Asp variant of choline oxidase by a substrate analogue (2010), Arch. Biochem. Biophys., 499, 1-5.
[Rungsrisuriyachai 2010] Rungsrisuriyachai, K.; Gadda, G. Role of asparagine 510 in the relative timing of substrate bond cleavages in the reaction catalyzed by choline oxidase (2010), Biochemistry, 49, 2483-2490.
[Finnegan 2010b] Finnegan, S.; Agniswamy, J.; Weber, I.T.; Gadda, G. Role of valine 464 in the flavin oxidation reaction catalyzed by choline oxidase (2010), Biochemistry, 49, 2952-2961.
[Gannavaram 2013] Gannavaram, S.; Gadda, G. Relative timing of hydrogen and proton transfers in the reaction of flavin oxidation catalyzed by choline oxidase (2013), Biochemistry, 52, 1221-1226.
[Matsunaga 2012] Matsunaga, E.; Nanto, K.; Oishi, M.; Ebinuma, H.; Morishita, Y.; Sakurai, N.; Suzuki, H.; Shibata, D.; Shimada, T. Agrobacterium-mediated transformation of Eucalyptus globulus using explants with shoot apex with introduction of bacterial choline oxidase gene to enhance salt tolerance (2012), Plant Cell Rep., 31, 225-235.
[Salvi 2014] Salvi, F.; Wang, Y.F.; Weber, I.T.; Gadda, G. Structure of choline oxidase in complex with the reaction product glycine betaine (2014), Acta Crystallogr. Sect. D, 70, 405-413.
[Smitherman 2015] Smitherman, C.; Rungsrisuriyachai, K.; Germann, M.W.; Gadda, G. Identification of the catalytic base for alcohol activation in choline oxidase (2015), Biochemistry, 54, 413-421.
[Salvi 2016] Salvi, F.; Rodriguez, I.; Hamelberg, D.; Gadda, G. Role of F357 as an oxygen gate in the oxidative half-reaction of choline oxidase (2016), Biochemistry, 55, 1473-1484.
[Yu 2013a] Yu, X.; Kikuchi, A.; Matsunaga, E.; Morishita, Y.; Nanto, K.; Sakurai, N.; Suzuki, H.; Shibata, D.; Shimada, T.; Watanabe, K. The choline oxidase gene codA confers salt tolerance to transgenic Eucalyptus globulus in a semi-confined condition (2013), Mol. Biotechnol., 54, 320-330.
[Yu 2013b] Yu, X.; Kikuchi, A.; Matsunaga, E.; Shimada, T.; Watanabe, K. Environmental biosafety assessment on transgenic Eucalyptus globulus harboring the choline oxidase (codA) gene in semi-confined condition (2013), Plant Biotechnol., 30, 73-76.
[Ortega 2016] Ortega, E.; de Marcos, S.; Sanz-Vicente, I.; Ubide, C.; Ostra, M.; Vidal, M.; Galban, J. Fluorescence of the flavin group in choline oxidase. Insights and analytical applications for the determination of choline and betaine aldehyde (2016), Talanta, 147, 253-260.
[Gadda 2017] Gadda, G.; Yuan, H. Substitutions of S101 decrease proton and hydride transfers in the oxidation of betaine aldehyde by choline oxidase (2017), Arch. Biochem. Biophys., 634, 76-82 .
[Su 2017] Su, D.; Yuan, H.; Gadda, G. A reversible, charge-induced intramolecular C4a-S-cysteinyl-flavin in choline oxidase variant S101C (2017), Biochemistry, 56, 6677-6690 .
[Heath 2019] Heath, R.S.; Birmingham, W.R.; Thompson, M.P.; Taglieber, A.; Daviet, L.; Turner, N.J. An engineered alcohol oxidase for the oxidation of primary alcohols (2019), ChemBioChem, 20, 276-281 .
[Su 2020] Su, D.; Smitherman, C.; Gadda, G. A metastable photoinduced protein-flavin adduct in choline oxidase, an enzyme not involved in light-dependent processes (2020), J. Phys. Chem. B, 124, 3936-3943 .
[You 2019] You, L.; Song, Q.; Wu, Y.; Li, S.; Jiang, C.; Chang, L.; Yang, X.; Zhang, J. Accumulation of glycine betaine in transplastomic potato plants expressing choline oxidase confers improved drought tolerance (2019), Planta, 249, 1963-1975 .
[Raldugina 2021] Raldugina, G.; Evsukov, S.; Bogoutdinova, L.; Gulevich, A.; Baranova, E. Morpho-physiological testing of NaCl sensitivity of tobacco plants overexpressing choline oxidase gene (2021), Plants (Basel), 10, 1102 .